Target: CYP4A11
Class: enzyme
Family: CYP4 family
Genes: human CYP4A11

Ligands:
Approved drug: epalrestat (inhibitor, inhibition; pIC50 5.7; human; PMID 29976573)
HET0016 (inhibitor, inhibition; pIC50 7.7; human; PMID 29976573)
TP0472993 (inhibitor, inhibition; pIC50 6.8; human; PMID 36318660)